# Xanomeline (USAN)
KEGG drug D06330

Properties:
  Formula: C14H23N3OS
  Exact mass: 281.1562
  Mol weight: 281.42

Efficacy:
  Dementia therapeutic agent, Muscarinic acetylcholine receptor agonist

Targets:
  CHRM1
  CHRM4

Pathways of the targets:
  Neuroactive ligand-receptor interaction (hsa04080)
  Cholinergic synapse (hsa04725)

Class:
  Neuropsychiatric agent
  DG01490  Muscarinic cholinergic receptor agonist

Classification:
  Drug groups > Neuropsychiatric agent > DG01490  Muscarinic cholinergic receptor agonist > DG01300  Xanomeline
  Target-based classification of drugs > G Protein-coupled receptors > Rhodopsin family > Acetylcholine (muscarinic) > CHRM1
  Target-based classification of drugs > G Protein-coupled receptors > Rhodopsin family > Acetylcholine (muscarinic) > CHRM4

Comment:
  Alzheimer's disease treatment
  Same as: C11767
  Chemical structure group: DG01300

Cross-references:
  CAS: 131986-45-3
  PubChem: 47207987
  ChEBI: 10056
  PDB-CCD: XNO[PDBj]
  LigandBox: D06330
  J-GLOBAL: J489.337I
